# Vindoline + Catharanthine <=> 3',4'-Anhydrovinblastine
KEGG reaction R05858

[Equation]
Vindoline + Catharanthine <=> 3',4'-Anhydrovinblastine

[Compounds]
- Vindoline (C01626, C25H32N2O6)
- Catharanthine (C09107, C21H24N2O2)
- 3',4'-Anhydrovinblastine (C11641, C46H56N4O8)

[Substrate-product pairs]
- Catharanthine / 3',4'-Anhydrovinblastine (RC01481)
- Vindoline / 3',4'-Anhydrovinblastine (RC01590)

[Pathways]
- Indole alkaloid biosynthesis (map00901)
- Metabolic pathways (map01100)
- Biosynthesis of secondary metabolites (map01110)

[Modules]
- Vinblastine biosynthesis, geissoschizine => vinblastine (M00965)

[Orthologs]
- peroxidase PRX1 (PRX1, K27796): Arabidopsis AT1G71695

[Comment]
- unclear reaction
- peroxidase

[References]
- Sottomayor M et al. Purification and characterization of alpha-3',4'-anhydrovinblastine synthase (peroxidase-like) from Catharanthus roseus (L.) G. Don. FEBS Lett 428:299-303 (1998) PMID:9654153
- Zhang J et al. A microbial supply chain for production of the anti-cancer drug vinblastine. Nature 609:341-347 (2022) PMID:36045295
